HLA-DRA
Type: protein
Organism: Homo sapiens
Identifier: P01903
Protein name: HLA class II histocompatibility antigen, DR alpha chain

Curated causal relations that act on it:
EBV gH:gL:gp42 (complex: BZLF2, gL, gH) up-regulates the activity of HLA-DRA by binding.
  Evidence (PMID 11864610; Homo sapiens, B-lymphocyte): The EBV gp42 glycoprotein binds MHC class II molecules, playing a critical role in infection of B lymphocytes. The gp42 binds HLA-DR1 using a surface site

CIITA (MHC class II transactivator) increases the expression of HLA-DRA by transcriptional regulation (indirect).
  Evidence (PMID 10886240; Homo sapiens, helper T-lymphocyte): These results indicate that impaired up-regulation of HLA-DR in response to IFN-gamma results from insufficient induction of CIITA, but not from the signal from IFN-gamma receptor to the nucleus. The abnormal regulation of HLA-DR expression caused by impaired induction of CIITA may affect CD4+ T cell development in thymoma.

RFX complex (complex: RFXAP, RFXANK, RFX5) increases the expression of HLA-DRA by transcriptional regulation (indirect).
  Evidence (PMID 11258423; in vitro): The RFX complex is comprised of three proteins – RFX5, RFXB, and RFXAP – all of which are required for expression of MHCII genes In our current studies, we have utilized electrophoretic mobility shift assays to characterize the DNA binding of the RFX5(1–330)2•RFXAP•RFXB complex to the proximal regulatory region from the HLA-DRα gene to gain insight into the DNA binding properties of the RFX complex
  Evidence (PMID 11889043; Homo sapiens, B-lymphocyte): Promoter-specific functions of CIITA and the MHC class II enhanceosome in transcriptional activation We compared four genes co-regulated by RFX and CIITA (HLA-DRA, HLA-DPB, HLA-DMB and Ii) and found that the enhanceosome and CIITA make variable, promoter-dependent contributions to histone acetylation and transcription apparatus recruitment.

RFX5 (DNA-binding protein RFX5) increases the expression of HLA-DRA by transcriptional regulation.
  Evidence (PMID 10586057; Homo sapiens, fibrosarcoma cell line): In this report, we correlate the loss of IFN-γ induction of MHC class II genes with the identification of a molecular defect in an essential regulator, namely RFX5.   We have further confirmed this finding by showing that new RFX5 leucine mutants created in vitro are incapable of transactivating a class II promoter, suggesting the identification of residues essential for RFX activity.

MARCHF1 (E3 ubiquitin-protein ligase MARCHF1) destabilizes HLA-DRA by polyubiquitination at Lys244 (FIIKGLRkSNAAERR).
  Evidence (PMID 19117940; Homo sapiens): Two E3 ligases, MARCH I and MARCH VIII, have been shown to polyubiquitinate lysine residue 225 in the cytoplasmic tail of I-Abeta and HLA-DRbeta. We show that lysine residue 219 in the cytoplasmic tail of DRalpha is also subject to polyubiquitination.

MARCHF8 (E3 ubiquitin-protein ligase MARCHF8) destabilizes HLA-DRA by polyubiquitination at Lys244 (FIIKGLRkSNAAERR).
  Evidence (PMID 19117940; Homo sapiens): Two E3 ligases, MARCH I and MARCH VIII, have been shown to polyubiquitinate lysine residue 225 in the cytoplasmic tail of I-Abeta and HLA-DRbeta. We show that lysine residue 219 in the cytoplasmic tail of DRalpha is also subject to polyubiquitination.

NFX1 (Transcriptional repressor NF-X1) represses the expression of HLA-DRA by transcriptional regulation.
  Evidence (PMID 7964459; Homo sapiens): A novel cysteine-rich sequence-specific DNA-binding protein interacts with the conserved X-box motif of the human major histocompatibility complex class II genes via a repeated Cys-His domain and functions as a transcriptional repressor